Regulon: UgpR regulon
Organism: Thermotoga lettingae TMO
Source: RegPrecise 3
Regulator type: Transcription factor
Regulation mode: repressor
Size: 5 genes in 1 operons
Method: comparative genomics reconstruction; positions are relative to the first gene's start codon
Biological process: Possibly alpha-mannosides utilization
Regulator family: LacI
Regulator locus tag: Tlet_1033
Regulog: UgpR - Thermotogales

Regulated operons:
- ugpR-ugpE-ugpF-ugpG-TM1852. Sites: TTATGGAAACGATTACATAT at -208 (score 5.9); ATATGAAAAGGATTACACAA at -32 (score 5.9). Genes: ugpR (Tlet_1033): Predicted regulator of alpha-mannoside utilization, LacI family; ugpE (Tlet_1032): Predicted alpha-mannoside ABC transporter, substrate binding protein; ugpF (Tlet_1031): Predicted alpha-mannoside ABC transporter, permease protein 1; ugpG (Tlet_1030): Predicted alpha-mannoside ABC transporter, permease protein 2; TM1852 (Tlet_1029): Predicted glycosylase, COG2152.
